Organism: Homo sapiens

## Subunits
Integrin alpha-V (ITGAV, UniProt P06756). The alpha-V (ITGAV) integrins are receptors for vitronectin, cytotactin, fibronectin, fibrinogen, laminin, matrix metalloproteinase-2, osteopontin, osteomodulin, prothrombin, thrombospondin and vWF. They recognize the sequence R-G-D in a wide array of ligands. In case of HIV-1 infection, the interaction with extracellular viral Tat protein seems to enhance angiogenesis in Kaposi's sarcoma lesions.
Integrin beta-6 (ITGB6, UniProt P18564). Integrin alpha-V/beta-6 is a receptor for fibronectin and cytotactin. It recognizes the sequence R-G-D in its ligands. Internalisation of integrin alpha-V/beta-6 via clathrin-mediated endocytosis promotes carcinoma cell invasion.
Osteopontin (SPP1, UniProt P10451). Binds tightly to hydroxyapatite. Appears to form an integral part of the mineralized matrix. Probably important to cell-matrix interaction.

Enzyme or complex: ITGAV-ITGB6-SPP1 complex